MFS transporter, OPA family, glycerol-3-phosphate transporter
KEGG ortholog K02445
Symbol: glpT

Functional classification
KEGG Orthology (KO) > Brite Hierarchies > Protein families: signaling and cellular processes > Transporters
Transporters > Major facilitator superfamily (MFS) > Phosphate and organophosphate transporters > Organophosphate:Pi antiporter (OPA) family

Genes in model organisms
Escherichia coli K-12 MG1655: glpT
Bacillus subtilis subsp. subtilis 168: glpT
Pseudomonas aeruginosa PAO1: glpT

Cross-references
COG: COG2271
TC: 2.A.1.4.3
